GABARAPL2
Organism: Homo sapiens
Identifier: P60520
Protein name: Gamma-aminobutyric acid receptor-associated protein-like 2

Regulation collected from pathway and interaction resources:
1. ATG4B (Cysteine protease ATG4B) activates GABARAPL2 [HINT, HPRD, HuRI, InnateDB, IntAct, Lit-BM-17, SIGNOR, SPIKE; PMID 15187094, 17353931, 19549685, 20562859, 28287329, 33961781, 16169070, 21900206, 32296183, 16303767, 14530254]
2. ATG3 (Ubiquitin-like-conjugating enzyme ATG3) activates GABARAPL2 [HINT, HPRD, IntAct, SIGNOR, SPIKE; PMID 16303767, 17353931, 20562859, 33961781, 35271311, 17145710]
3. ATG7 (Ubiquitin-like modifier-activating enzyme ATG7) activates GABARAPL2 [AlzPathway, HINT, HPRD, InnateDB, IntAct, SIGNOR, SPIKE; PMID 15197469, 11096062, 16303767, 20562859, 11890701, 17145710]
4. ULK1 (Serine/threonine-protein kinase ULK1) acts on GABARAPL2 [ELM, HINT, HPRD, IntAct, Lit-BM-17, PhosphoPoint, SPIKE; PMID 31053714, 11146101, 20562859, 28253953, 23043107]
5. NBR1 (Next to BRCA1 gene 1 protein) activates GABARAPL2 [ELM, HINT, InnateDB, IntAct, Lit-BM-17, SIGNOR, SPIKE; PMID 19250911, 21620860, 20562859, 23022382]
6. ATG4A (Cysteine protease ATG4A) activates GABARAPL2 [HINT, HPRD, InnateDB, SPIKE; PMID 12473658, 17347651]
7. TP53INP2 (Tumor protein p53-inducible nuclear protein 2) activates GABARAPL2 [HINT, InnateDB, Lit-BM-17, SIGNOR; PMID 19056683, 20010805]
8. ATM (Serine-protein kinase ATM) acts on GABARAPL2 [SPIKE; PMID 17525332]
9. TBK1 (Serine/threonine-protein kinase TBK1) acts on GABARAPL2 [PhosphoSite; PMID 31709703]
10. TP53INP1 (Tumor protein p53-inducible nuclear protein 1) activates GABARAPL2 [HINT, HuRI, Lit-BM-17, SIGNOR; PMID 22421968]
11. hsa-miR-30a-3p targets the mRNA of GABARAPL2 [ncRDeathDB; PMID 22135297]
12. hsa-miR-30a-5p targets the mRNA of GABARAPL2 [ncRDeathDB; PMID 22135297]
13. Phosphorylation at Ser87 by TBK1 [PhosphoSite]
14. Phosphorylation at Ser88 by TBK1 [PhosphoSite]
15. Binding partners, no direction known: AAMP [HINT, Lit-BM-17; PMID 20562859, 21900206]; ATG13 [ELM, HINT, IntAct, Lit-BM-17; PMID 24290141, 31053714, 20562859, 28253953, 35271311, 21900206, 23043107]; BCL2L13 [HPRD, IntAct, SPIKE; PMID 16189514, 25416956]; CALCOCO2 [HPRD, HuRI, IntAct, SPIKE; PMID 16189514, 25416956, 32296183, 17145710]; CLTC [SPIKE; PMID 20562859]; DNAAF4 [SPIKE; PMID 20562859]; EGFR [IntAct, Lit-BM-17; PMID 20029029, 31980649]; GABARAP [SPIKE; PMID 20562859]; HACD3 [SPIKE; PMID 20562859]; HADHA [SPIKE; PMID 20562859]; IPO5 [HINT, IntAct, SPIKE; PMID 20562859, 33961781]; IRGQ [HINT, IntAct, SPIKE; PMID 17353931, 20562859, 17145710]; KBTBD6 [HINT, IntAct, SPIKE; PMID 20562859, 25684205]; KBTBD7 [HINT, IntAct, Lit-BM-17; PMID 20562859, 25684205, 21900206]; KEAP1 [SPIKE; PMID 20562859]; KHSRP [HINT, SPIKE; PMID 17353931, 20562859, 17145710]; KIAA1958 [HuRI, IntAct; PMID 25416956, 31515488, 32296183]; KRTAP10-7 [HuRI, IntAct; PMID 25416956, 32296183]; LRSAM1 [HPRD, SPIKE; PMID 16169070, 16713569]; MLX [HPRD, HuRI, IntAct, SPIKE; PMID 16189514, 25416956, 31515488]; NCOA7 [SPIKE; PMID 20562859]; NEDD4 [HINT, HuRI, SPIKE; PMID 20562859, 29251248]; NEK9 [HINT, IntAct, SPIKE; PMID 17353931, 20562859, 17145710]; NIPSNAP1 [HINT, SPIKE; PMID 17353931, 20562859, 17145710]; NIPSNAP2 [HINT, IntAct, SPIKE; PMID 17353931, 20562859, 17145710]; OPTN [ELM, HINT; PMID 21617041, 23805866, 37219487]; P4HB [HINT, SPIKE; PMID 17353931, 20562859, 17145710]; PCMT1 [HINT, SPIKE; PMID 17353931, 20562859, 17145710]; PI4K2A [SPIKE; PMID 20562859]; RABGAP1 [SPIKE; PMID 20562859]
16. Binding partners, no direction known: RCN2 [HINT, HuRI, IntAct, Lit-BM-17, SPIKE; PMID 20562859, 21900206, 32296183]; RETREG1 [ELM, HINT, HuRI, IntAct; PMID 29867141, 32620754, 26040720]; RPL22 [HINT, SPIKE; PMID 17353931, 20562859, 17145710]; RPS2 [HINT, Lit-BM-17; PMID 20562859, 21900206]; SCYL3 [HuRI, IntAct; PMID 32296183]; STBD1 [IntAct, SPIKE; PMID 20562859]; TAX1BP1 [HINT, HuRI; PMID 26451915]; TBC1D25 [HINT, HuRI, IntAct, Lit-BM-17; PMID 21383079, 26902585, 33961781, 32296183]; TBC1D2B [SPIKE; PMID 20562859]; TBC1D5 [HPRD, HuRI, IntAct, SPIKE; PMID 16189514, 31515488, 32296183, 16713569]; TEX264 [HuRI, IntAct; PMID 32296183]; TNIP1 [HINT, HuRI, IntAct; PMID 36574265, 25416956, 32296183]; TRIM45 [HINT, HuRI; PMID 20562859]; TSR2 [HINT, HuRI, IntAct; PMID 20562859, 25416956, 32296183]; UBA5 [HINT, HPRD, HuRI, IntAct, Lit-BM-17, SPIKE; PMID 20562859, 30990354, 33961781, 38225382, 16189514, 21900206, 25416956, 32296183]; USP11 [SPIKE; PMID 20562859]; WDFY3 [ELM, IntAct, Lit-BM-17; PMID 24668264]; WDR62 [SPIKE; PMID 20562859]; YWHAZ [HINT, Lit-BM-17; PMID 20562859, 21900206]

Intercellular roles and location: intracellular
SIGNOR pathways: Autophagy